# Arcapillin
KEGG compound C17787

Properties:
- Formula: C18H16O8
- Exact mass: 360.0845
- Mol weight: 360.31

Classification:
- Lipids > PK  Polyketides > PK12 Flavonoids > PK1211 Flavones and Flavonols

Cross-references:
- CAS: 83162-82-7
- PubChem: 96024106
- LIPIDMAPS: LMPK12111282
- KNApSAcK: C00003938
